Relations of Homo sapiens HEPH in Recon X, through Pathway Commons
The pairs below are inferred automatically from reactions and complexes. Any citations are for those, not for the pair itself.

HEPH catalyses a step that follows the step catalysed by HMOX1 [PMID 9380736, 15692071, 16356137, 17486601, 19021540, 19452451 and 1 more]; HMOX2 [PMID 9380736, 15692071, 16356137, 17486601, 19021540, 19452451 and 1 more]; SLC11A2.
HEPH catalyses a step that precedes the step catalysed by SLC40A1 [PMID 2154449, 7708681, 7820540, 8641692, 8789443, 15692071 and 4 more].
HEPH controls consumption of iron(2+) [PMID 2154449, 16274220].
HEPH controls production of iron(3+) [PMID 2154449, 16274220].